Pathway figure: Protein export systems of Mycobacterium tuberculosis: novel targets for drug development?
Paper: Protein export systems of Mycobacterium tuberculosis: novel targets for drug development?. Meghan E Feltcher, et al. Future Microbiol. ;5:1581-1597. PMC3034451, F2

Caption: (A) The conserved Sec pathway exports unfolded preproteins that are synthesized with N-terminal signal peptides (hatched marks). The SecA ATPase recognizes and drives preproteins through the SecYEG membrane channel using repeated rounds of ATP-binding and hydrolysis. The SecD, SecF and YajC proteins increase efficiency of Sec protein export. During or shortly after translocation, the signal peptide is removed by a membrane-bound SP. The exported protein folds into a mature conformation. (B) The accessory SecA2 system of mycobacteria is characterized by a functionally distinct ATPase called SecA2, which is required for the export of a subset of proteins. Current data suggests that SecA2 uses the canonical SecA1/SecYEG translocase for exporting proteins, but the possibility of a requirement for a distinct channel within the membrane has not yet been eliminated. Some SecA2-dependent exported proteins have signal peptides and some do not. The role of SecA2 in the export of proteins lacking signal peptides is unresolved. (C) The conserved Tat pathway exports folded preproteins containing N-terminal signal peptides with a twin-arginine (RR) motif. Tat preproteins are recognized by the TatBC complex in the membrane and then translocated across a homo-oligomeric TatA channel. As with Sec export, the signal peptide is removed by a membrane-bound SP.RR: Arginine residues; Sec: Secretion; SP: Signal peptidase; tat: Twin arginine translocation.
